Lipid IV(A) biosynthesis in Rickettsia rickettsii (strain Sheila Smith)

Class: Glycolipid biosynthesis

Sub-pathway: lipid IV(A) from (3R)-3-hydroxytetradecanoyl-[acyl-carrier-protein] and UDP-N-acetyl-alpha-D-glucosamine
Step 1 of 6: Acyl-[acyl-carrier-protein]--UDP-N-acetylglucosamine O-acyltransferase, gene lpxA (A1G_00035), UniProt A8GQC8, EC 2.3.1.129
  a (3R)-hydroxyacyl-[ACP] + UDP-N-acetyl-alpha-D-glucosamine = a UDP-3-O-[(3R)-3-hydroxyacyl]-N-acetyl-alpha-D-glucosamine + holo-[ACP] [RHEA:67812]
  Location: Cytoplasm
  Function: Involved in the biosynthesis of lipid A, a phosphorylated glycolipid that anchors the lipopolysaccharide to the outer membrane of the cell.
  Evidence for the pathway: by sequence model
Step 6 of 6: Tetraacyldisaccharide 4'-kinase, gene lpxK (A1G_06070), UniProt A8GTE9, EC 2.7.1.130
  a lipid A disaccharide + ATP = a lipid IVA + ADP + H(+) [RHEA:67840]
  Function: Transfers the gamma-phosphate of ATP to the 4'-position of a tetraacyldisaccharide 1-phosphate intermediate (termed DS-1-P) to form tetraacyldisaccharide 1,4'-bis-phosphate (lipid IVA).
  Evidence for the pathway: by sequence model
